Pathway: L-threonine biosynthesis
Organism: Carboxydothermus hydrogenoformans (strain ATCC BAA-161 / DSM 6008 / Z-2901)

Class: Amino-acid biosynthesis

Sub-pathway: L-threonine from L-aspartate
Step 4 of 5: Homoserine kinase, gene thrB (CHY_1910), UniProt Q3AAV5, EC 2.7.1.39
  L-homoserine + ATP = O-phospho-L-homoserine + ADP + H(+) [RHEA:13985]
  Location: Cytoplasm
  Evidence for the pathway: by sequence model
